EC 4.2.99.20, 2-succinyl-6-hydroxy-2,4-cyclohexadiene-1-carboxylate synthase (SABIO-RK enzyme)
Other names: 5-enolpyruvoyl-6-hydroxy-2-succinylcyclohex-3-ene-1-carboxylate pyruvate-lyase [(1R,6R)-6-hydroxy-2-succinylcyclohexa-2,4-diene-1-carboxylate-forming]; 2-succinyl-6-hydroxy-2,4-cyclohexadiene-1-carboxylic acid synthase; 6-hydroxy-2-succinylcyclohexa-2,4-diene-1-carboxylate synthase; SHCHC synthase; MenH; YfbB
Class: Lyases > Carbon-oxygen lyases > Other carbon-oxygen lyases

Reactions measured:
- 2-Oxoglutarate + Isochorismate <-> Pyruvate + CO2 + 2-Succinyl-6-hydroxy-2,4-cyclohexadiene-1-carboxylate
- 5-Enolpyruvoyl-6-hydroxy-2-succinyl-cyclohex-3-ene-1-carboxylate <-> Pyruvate + 2-Succinyl-6-hydroxy-2,4-cyclohexadiene-1-carboxylate